MNXR185760: reaction in the MetaNetX namespace

Reaction: (31R)-8,12-diethylbacteriochlorophyll c (MNXM1100394) + diphosphate (MNXM11) = (31R)-8,12-diethylbacteriochlorophyllide c (MNXM1100624) + (2E,6E)-farnesyl diphosphate (MNXM1363833) + H(+) (MNXM1)
Mass and charge balanced.
Compounds:
- (31R)-8,12-diethylbacteriochlorophyll c (MNXM1100394; seedM:cpd31486), C50H63MgN4O4, charge 0, SMILES CCC1=C(C)C2=CC3=C([C@@H](C)O)C(C)=C4C(C)=C5[C@@H](C)[C@H](CCC(=O)OC/C=C(\C)CC/C=C(\C)CCC=C(C)C)C6=C7CC(=O)C8=C7N7C(=C8CC)C=C1N2~[Mg]7(N34)N56
- diphosphate (MNXM11; chebi:33019), HO7P2, charge -3, SMILES [H]OP(=O)([O-])OP(=O)([O-])[O-]
- (31R)-8,12-diethylbacteriochlorophyllide c (MNXM1100624; seedM:cpd33340), C35H38MgN4O4, charge -1, SMILES CCC1=C(C)C2=CC3=C([C@@H](C)O)C(C)=C4C(C)=C5[C@@H](C)[C@H](CCC(=O)[O-])C6=C7CC(=O)C8=C7N7C(=C8CC)C=C1N2~[Mg]7(N34)N56
- (2E,6E)-farnesyl diphosphate (MNXM1363833; chebi:175763), C15H25O7P2, charge -3, SMILES CC(C)=CCC/C(C)=C/CC/C(C)=C/COP(=O)([O-])OP(=O)([O-])[O-]
- H(+) (MNXM1; mnx:PROTON), H, charge 1, SMILES [H+]

The same reaction in each source database:
- ModelSEED rxn44496: Farnesyldiphosphate + (31R)-8,12-diethylbacteriochlorophyllide c = PPi + (31R)-8,12-diethylbacteriochlorophyll c
